ATP-dependent 6-phosphofructokinase 2 (gene PFKA2, UniProt Q8A624, HMDBP13082); also called ATP-PFK 2, Phosphofructokinase 2, Phosphohexokinase 2

Organism: Bacteroides thetaiotaomicron VPI-5482
EC: 2.7.1.11
Specific function: Catalyzes the phosphorylation of D-fructose 6-phosphate to fructose 1,6-bisphosphate by ATP, the first committing step of glycolysis.
Domains: PFK (PF00365)

Pathways:
Biosynthesis of amino acids (map01230); Biosynthesis of secondary metabolites (map01110); Carbon metabolism (map01200); Fructose and mannose metabolism (map00051); Galactose metabolism (map00052); glycolysis; Glycolysis / Gluconeogenesis (map00010); Methane metabolism (map00680); Microbial metabolism in diverse environments (map01120); Pentose phosphate pathway (map00030); RNA degradation (map03018)

Gene Ontology:
Biological process: canonical glycolysis; fructose 6-phosphate metabolic process; fructose 1,6-bisphosphate metabolic process
Cellular component: 6-phosphofructokinase complex
Molecular function: ATP binding; monosaccharide binding; identical protein binding; AMP binding; metal ion binding; fructose-6-phosphate binding; 6-phosphofructokinase activity

References:
PMID 12663928